Text mining of the figure suggests these Homo sapiens genes: RAD1, MRE11, RAD50, BRCA1, ATR, ATRIP, ATM, MDM2, H2AX

Caption: Protein serine/threonine phosphatases in the DNA damage response pathway. The positive (arrows) and negative regulation of DDR proteins via protein serine/threonine phosphatases is shown.
Paper: Phosphatases in the cellular response to DNA damage. Alyson K Freeman, et al. Cell Commun Signal. 2010;8:27-27. PMC2954851, Figure 2
Pathway figure: Protein serine/threonine phosphatases in the DNA damage response pathway
